Disease: Chromosome 5p deletion syndrome
KEGG disease H00764
Also called: Cri du chat syndrome; Cat cry syndrome
Category: Chromosomal abnormality

The Cri du Chat syndrome (CdCS) is a genetic disease resulting from a deletion of variable size occurring on the short arm of chromosome 5. The main clinical features are a high-pitched monochromatic cry, microcephaly, broad nasal bridge, epicanthal folds, micrognathia, abnormal dermatoglyphics, and severe psychomotor and mental retardation. SEMAF/ SEMA5A and CTNND2 have been mapped to the critical regions, and their deletion may be associated with mental retardation in CdCS patients. The TERT deletion may contribute to the phenotypic changes in CdCS.

Genes:
* SEMA5A (semaphorin 5A)
* CTNND2 (catenin delta 2)
* TERT (telomerase reverse transcriptase)

Pathways:
* Wnt signaling pathway (hsa04310)
* Axon guidance (hsa04360)

Classification:
* Human diseases in ICD-11 classification > 20 Developmental anomalies > Chromosomal anomalies, excluding gene mutations > LD44  Deletions of the autosomes

Cross-references:
* ICD-11: LD44.51
* MeSH: D003410
* OMIM: 123450

References:
* Cerruti Mainardi P. Cri du Chat syndrome. Orphanet J Rare Dis 1:33 (2006) doi:10.1186/1750-1172-1-33
* Simmons AD et al. Molecular cloning and mapping of human semaphorin F from the Cri-du-chat candidate interval. Biochem Biophys Res Commun 242:685-91 (1998) PMID:9464278
* Medina M et al. Hemizygosity of delta-catenin (CTNND2) is associated with severe mental retardation in cri-du-chat syndrome. Genomics 63:157-64 (2000) doi:10.1006/geno.1999.6090
